EC 2.7.4.B1: yeast UMP kinase (BRENDA)
Reaction: ATP + a nucleoside monophosphate = ADP + a nucleotide diphosphate
Class: Transferases > Transferring phosphorus-containing groups > Phosphotransferases with a phosphate group as acceptor
Synonyms: UMP kinase
KEGG pathways: Purine metabolism; Pyrimidine metabolism
MetaCyc pathways: purine deoxyribonucleosides salvage

Protein in Saccharomyces cerevisiae: URA6 (P15700) [Jong 1993]
Natural substrates and products in Saccharomyces cerevisiae: ATP + UMP -> ADP + UDP [Jong 1993]
Substrates and products in Saccharomyces cerevisiae: ATP + 5-iodo-dUMP -> ADP + 5-iodo-dUDP (reaction occurs to a lesser extent) [Jong 1993]; ATP + dGMP -> ADP + dGDP (reaction occurs to a lesser extent) [Jong 1993]; ATP + dTMP -> ADP + dTDP (reaction occurs to a lesser extent) [Jong 1993]; ATP + dUMP -> ADP + dUDP [Jong 1993]; ATP + GMP -> ADP + GDP (reaction occurs to a lesser extent) [Jong 1993]; ATP + IMP -> ADP + IDP (reaction occurs to a lesser extent) [Jong 1993]; ATP + UMP -> ADP + UDP (pH 7.5, 7.5 mM Mg2+, 30°C) [Jong 1993]; ATP + XMP -> ADP + XDP (reaction occurs to a lesser extent) [Jong 1993]; CTP + UMP -> CDP + UDP (reaction rate is 10-14% of that with ATP or dATP) [Jong 1993]; dATP + UMP -> dADP + UDP [Jong 1993]; dCTP + UMP -> dCDP + UDP (reaction rate is 30-50% of that with ATP or dATP) [Jong 1993]; dGTP + UMP -> dGDP + UDP (reaction rate is 30-50% of that with ATP or dATP) [Jong 1993]; dTTP + UMP -> dTDP + UDP (reaction rate is 30-50% of that with ATP or dATP) [Jong 1993]; GTP + UMP -> GDP + UDP (reaction rate is 30-50% of that with ATP or dATP) [Jong 1993]; UTP + UMP -> UDP + UDP (reaction rate is 10-14% of that with ATP or dATP) [Jong 1993]
Metals and ions in Saccharomyces cerevisiae: Ca2+ (57% activity at 7.5 mM) [Jong 1993]; Cd2+ (no activity at 7.5 mM) [Jong 1993]; Co2+ (99% activity at 7.5 mM) [Jong 1993]; Cu2+ (11% activity at 7.5 mM) [Jong 1993]; Fe2+ (24% activity at 7.5 mM) [Jong 1993]; Mg2+ (100% activity at 7.5 mM) [Jong 1993]; Mn2+ (100% activity at 7.5 mM) [Jong 1993]; Ni2+ (84% activity at 7.5 mM) [Jong 1993]; Zn2+ (14% activity at 7.5 mM) [Jong 1993]
Inhibitors (-) in Saccharomyces cerevisiae: 5,5'-dithio-bis(2-nitrobenzoic acid) [Jong 1993]; N-ethylmaleimide [Jong 1993]
Localisation in Saccharomyces cerevisiae: cytoplasm (80%) [Jong 1993]; nucleus (20%) [Jong 1993]
Molecular weight in Saccharomyces cerevisiae: 25000 Da (monomer, SDS-PAGE) [Jong 1993]
pH range in Saccharomyces cerevisiae: 6-9.5 [Jong 1993]
Thermal stability in Saccharomyces cerevisiae: 50 °C (enzyme activity decreases to 55%. In the presence of 1 mM UTP enzyme activity decreases to 73%. In the presence of 10% glycerol enzyme activity decreases to 77%. In the presence of 10% polyethylene glycol enzyme activity decreases to 95%. In the presence of 10 mM DTT enzyme activity decreases to 80%) [Jong 1993]; 60 °C (enzyme activity decreases to 3%. In the presence of 1 mM UTP enzyme activity decreases to 10%. In the presence of 10% glycerol enzyme activity decreases to 14%. In the presence of 10% polyethylene glycol enzyme activity decreases to 34%. In the presence of 10 mM DTT enzyme activity decreases to 68%) [Jong 1993]
Purification in Saccharomyces cerevisiae: to homogeneity [Jong 1993]
Names used in Saccharomyces cerevisiae: UMP kinase [Jong 1993]

References:
[Jong 1993] Jong, A.; Yeh, Y.; Ma, J.J. Characteristics, substrate analysis, and intracellular location of Saccharomyces cerevisiae UMP kinase (1993), Arch. Biochem. Biophys., 304, 197-204.